Automatic matches of the figure's words to Homo sapiens gene names (unchecked): BDNF, NPY, ATF3, CALCA, RAMP1, TAC1, RELA, NFKB1, TRPA1
Automatic matches of the figure's words to Mus musculus gene names (unchecked): Bdnf, Npy, Atf3, Calca, Ramp1, Tac1, Rela, Nfkb1, Trpa1

Caption: Model of response to aging in the mouse somatosensory nervous system. Damage to nerves and demyelination due to age‐related degenerative diseases including intervertebral disc degeneration induces Atf3, possibly mediated by increased TRPA1 expression, which promotes expression of Npy and Bdnf. Nearby intact small diameter nerves respond to nerve damage by inducing Calca, resulting in increased CALCA expression which is transported to the SCDH which may induce further Calca expression in SCDH neurons, leading to central sensitization. Additionally, increased presence of TNFalpha in aging tissues or the circulatory system acts on its receptors, TNFR1/2, to induce NFκB pathway components, Rela and Nfkb1, which in turn increases expression of nociceptive sodium channels, NaV1.8 and NaV1.9. Higher sodium channel expression reduces thresholds and increases the stimulation of SCDH neurons
Paper: Age‐related molecular changes in the lumbar dorsal root ganglia of mice: Signs of sensitization, and inflammatory response. Kathleen Vincent, et al. JOR Spine. 2020 Dec;3(4):e1124. PMC7770202, F8
Pathway figure: Response to aging in the mouse somatosensory nervous system
